Structural and functional characteristics of the human CD38 molecule
CD38 and chronic lymphocytic leukemia: a decade later. Fabio Malavasi, et al. Blood. 2011 Sep 29;118(13):3470-3478. PMC3574275, Figure 1

Structural and functional characteristics of the human CD38 molecule. In human B cells, CD38 is expressed as an integral surface membrane molecule, often in a dimeric conformation. As an enzyme, CD38 may interact with the substrate ligands NAD+ and NADP+, which are converted to cADPR, ADPR, and NAADP, all intracellular Ca2+-mobilizing agents. CD38 also interacts with non-substrate ligands, including CD31 and hyaluronic acid, which regulate cell-cell and cell-matrix contacts. On the plasma membrane, CD38 displays preferential localization in membrane lipid microdomains in close contact with the BCR complex (CD19/CD81) and with molecules regulating homing (CXCR4 and CD49d). CD38 engagement by means of the natural ligand CD31 (or surrogate agonistic mAb) triggers the activation of an intracellular signaling pathway, which includes ZAP-70 and ERK1/2 as major players. These signals increase chemotaxis as well as proliferation of neoplastic B cells. The interplay between the enzymatic and receptor activities still needs to be determined in the CLL context.

Possible Homo sapiens genes, matched automatically to the figure's text: BCR, CD19, CD38, CXCR4, CD81, TRPM2
